Data on one enzyme class from the literature (BRENDA) (part 1 of 9)
Reaction and mechanism in Homo sapiens: (R)-mevalonate + CoA + 2 NADP+ = (S)-3-hydroxy-3-methylglutaryl-CoA + 2 NADPH + 2 H+ (Glu559 and His866 are involved in catalysis) [Holdgate 2003]; (R)-mevalonate + CoA + 2 NADP+ = (S)-3-hydroxy-3-methylglutaryl-CoA + 2 NADPH + 2 H+ (reaction mechanism, modelling of three different systems, detailed overview. Formation of a mevaldyl-CoA intermediate protonated by a conserved active site lysine, Lys691. The conserved active site glutamate and aspartate residues, Glu559 and Asp767, along with the ribose moiety of NADPH, form a hydrogen bond network crucial to the increase of the stabilizing effect of Lys691 over the transition state. A charged His752 forms an oxyanion hole with Lys691 to stabilize the negative charge developed in the thioester oxygen) [Oliveira 2016]
Natural substrates and products in Homo sapiens: 3-hydroxy-3-methylglutaryl-CoA + NADPH -> (R)-mevalonate + CoA + NADP+ [Harwood 1984, Hupperich 1991]; (S)-3-hydroxy-3-methylglutaryl-CoA + NADPH + H+ -> mevaldyl-CoA + NADP+ (first step reaction) [Holdgate 2003]; mevaldyl-CoA + NADPH + H+ + H2O -> (R)-mevalonate + CoA + NADP+ (second step reaction) [Holdgate 2003]; the reaction is a highly regulated process within the cholesterol biosynthetic pathway [Holdgate 2003]; (S)-3-hydroxy-3-methylglutaryl-CoA + 2 NADPH + 2 H+ <=> (R)-mevalonate + CoA + 2 NADP+ [Garcia-Pelayo 2004, Costa 2019]; 3-hydroxy-3-methylglutaryl-CoA + 2 NADPH + 2 H+ <=> mevalonate + CoA + 2 NADP+ [Perchellet 2009, Gholamhoseinian 2010, Mozzicafreddo 2010]; (S)-3-hydroxy-3-methylglutaryl-CoA + 2 NADPH + 2 H+ -> (R)-mevalonate + CoA + 2 NADP+ [Pak 2012]; (R)-mevalonate + CoA + 2 NADP+ <=> (S)-3-hydroxy-3-methylglutaryl-CoA + 2 NADPH + 2 H+ [Oliveira 2016, Costa 2019]
Substrates and products in Homo sapiens: 3-hydroxy-3-methylglutaryl-CoA + NADPH -> mevalonate + CoA + NADP+ [Carbonell 2005]; mevaldehyde + NADPH + H+ -> (R)-mevalonate + NADP+ [Subbaiah 2008]; method development for rapid and versatile reverse phase -HPLC monitoring for assaying HMGR activity capable of monitoring the levels of both substrates HMG-CoA and NADPH, and products CoA, mevalonate, and NADP+, method evaluation, overview [Mozzicafreddo 2010]
Cofactors in Homo sapiens: NADPH [Harwood 1984, Hupperich 1991, Holdgate 2003, Carbonell 2005, Duncan 2005, Gueguen 2007, Perchellet 2009, Gholamhoseinian 2010, Leopoldini 2010, Mozzicafreddo 2010, Pak 2012, Oliveira 2016, Costa 2019]; NADP+ [Wysocka-Kapcinska 2009, Perchellet 2009, Gholamhoseinian 2010, Leopoldini 2010, Mozzicafreddo 2010, Oliveira 2016, Costa 2019]
Activators (+) in Homo sapiens: myristic acid (stimulates translation of the enzyme about 1.8fold at 0.15 mM, upregulation) [Garcia-Pelayo 2004]; phosphorylation of HMGCR is stimulated by SMase C or exogenous ceramide [Subbaiah 2008]
Inhibitors (-) in Homo sapiens: (S)-4-carboxy-3-hydroxy-3-methylbutyryl-CoA (competitive inhibitor) [Hupperich 1991]; (S)-4-carboxy-3-hydroxybutyryl-CoA (competitive inhibitor) [Hupperich 1991]; 3,3-dimethylglutaryl-CoA (competitive inhibitor) [Hupperich 1991]; 3-hydroxyglutaryl-CoA (competitive inhibitor) [Hupperich 1991]; 3-methylglutaryl-CoA (competitive inhibitor) [Hupperich 1991]; atorvastatin [Holdgate 2003, Carbonell 2005]; cerivastatin [Holdgate 2003, Carbonell 2005]; fluvastatin [Holdgate 2003, Carbonell 2005, Perchellet 2009]; pravastatin [Holdgate 2003, Carbonell 2005]; rosuvastatin (thermodynamics of binding and inhibition mechanism, Glu559 is involved, reversible, 2-step complex formation, competitive with respect to 3-hydroxy-3-methylglutaryl-CoA, non-competitive to NADPH) [Holdgate 2003]; simvastatin [Holdgate 2003, Perchellet 2009, Leopoldini 2010]; cycloheximide (downregulation of protein synthesis, synergistic with eicosapentanoic acid and myristic acid) [Garcia-Pelayo 2004]; eicosapentaenoic acid (inhibits translation of the enzyme about 50% at 0.15 mM, downregulation, slightly increases downregulation of protein synthesis by cycloheximide) [Garcia-Pelayo 2004]; rosuvastatin [Carbonell 2005]; 27-hydroxycholesterol strongly supresses the expression of HMGR, the in vivo inhibition of sterol 27-hydroxylase CYP27A1, e.g. by the drugs rapamycin and cyclosporine A, reduces the inhibition and thus increases HMGR activity, overview [Gueguen 2007]; ceramide (treatment with exogenous ceramides, or increasing the endogenous ceramide levels inhibits HMGCR by 6080%) [Subbaiah 2008]; SMase C (treatment of fibroblasts with SMase C results in a 90% inhibition of HMGCR) [Subbaiah 2008]; SMase D (treatment of fibroblasts with SMase D inhibits by 29%) [Subbaiah 2008]; atorvastatin (has a differentiating effect on wild-type and mutant forms of the human protein) [Wysocka-Kapcinska 2009]; fluvastatin (has a differentiating effect on wild-type and mutant forms of the human protein) [Wysocka-Kapcinska 2009]; simvastatin (does not allow differentiation between the wild-type and mutant forms of the human protein) [Wysocka-Kapcinska 2009]; lovastatin [Perchellet 2009]; mevastatin [Perchellet 2009]; screening of eight-membered medium ring lactams and related tricyclic compounds, either seven-membered lactams, thiolactams or amines, for inhibitory potency, overview. The compounds are inhibitory also in the presence of increasing concentrations of NADPH, and are not affected by increasing concentrations of HMG-CoA. Medium ring lactams and existing statins may have different mechanisms of enzyme interaction and inhibition, molecular docking studies and comparisons using the HMG-CoA reductase statin-binding receptor model, overview. The ligands may occupy a narrow channel housing the pyridinium moiety on NADP+ [Perchellet 2009]
Inhibitors (-) in Homo sapiens: pravastatin (inhibitory in the presence of increasing concentrations of NADPH, but increasing concentrations of HMG-CoA block the HMG-CoA reductase-inhibiting activity) [Perchellet 2009]; methanolic extracts of Quercus infectoria galls, Rosa damascena flowers, and Myrtus communis leaves inhibit the enzyme activity noncompetitively to 84%, 70%, and 62%, respectively. Extracts of diverse other plants are also inhibitory for the enzyme, detailed overview [Gholamhoseinian 2010]; brutieridin (i.e. hesperetin 7-(2''-alpha-rhamnosyl-6''-(3''''-hydroxy-3''''-methylglutaryl)-beta-D-glucoside), a flavonoid conjugate from bergamot fruit extract, structural analogue of statins, computational study, overview) [Leopoldini 2010]; melitidin (i.e. naringenin 7-(2''-alpha-rhamnosyl-6''-(3''''-hydroxy-3''''-methylglutaryl)-beta-D-glucoside), a flavonoid conjugate from bergamot fruit extract, structural analogue of statins, computational study, overview) [Leopoldini 2010]; statins are potent enzyme inhibitors that bind to the active site where also the natural substrate binds, used widely in the treatment of hypercholesterolemia [Leopoldini 2010]; AFGYVAE [Pak 2012]; DFGYVAE [Pak 2012]; EFGYVAE [Pak 2012]; FFGYVAE [Pak 2012]; FFYVAE [Pak 2012]; FG-(4-fluoro)FVAE [Pak 2012]; FGYVAE [Pak 2012]; FPYVAE [Pak 2012]; GFGYVAE [Pak 2012]; IAVPTGVA [Pak 2012]; IFGYVAE [Pak 2012]; Ile-Ala-Val-Glu [Pak 2012]; Ile-Ala-Val-Pro-Gly-Glu-Val-Ala [Pak 2012]; Ile-Val-Ala-Glu [Pak 2012]; Leu-Pro-Tyr-Pro [Pak 2012]; LFGYVAE [Pak 2012]; design of highly potent and competitive inhibitory peptides for 3-hydroxy-3-methylglutaryl CoA reductase, no inhibition with SFGYVAG peptide [Pak 2012]; PFGYVAE [Pak 2012]; SFGYVAE peptide (most active inhibitory peptide; shows high ability to inhibit HMGR by competitive inhibition with respect to (S)-3-hydroxy-3-methylglutaryl-CoA) [Pak 2012]; TFGYVAE [Pak 2012]; Tyr-Ala-Val-Glu [Pak 2012]; Tyr-Val-Ala-Glu [Pak 2012]; VFGYVAE [Pak 2012]
Ki in Homo sapiens: steady state inhibition kinetics [Holdgate 2003]; 0.0000035 mM for rosuvastatin [Holdgate 2003]; 0.000008 mM for atorvastatin [Holdgate 2003]; 0.00001 mM for cerivastatin [Holdgate 2003]; 0.000011 mM for simvastatin [Holdgate 2003]; 0.000028 mM for fluvastatin [Holdgate 2003]; 0.000044 mM for pravastatin [Holdgate 2003]; 0.0000023 mM for rosuvastatin (pH 6.8, 37°C) [Carbonell 2005]; 0.0000057 mM for cerivastatin (pH 6.8, 37°C) [Carbonell 2005]; 0.000014 mM for atorvastatin (pH 6.8, 37°C) [Carbonell 2005]; 0.000103 mM for pravastatin (pH 6.8, 37°C) [Carbonell 2005]; 0.000256 mM for fluvastatin (pH 6.8, 37°C) [Carbonell 2005]; inhibition kinetics of different plant extracts, overview [Gholamhoseinian 2010]; 0.000012 mM for SFGYVAE peptide (pH and temperature not specified in the publication) [Pak 2012]
IC50 in Homo sapiens: 0.000033 mM for SFGYVAE peptide (pH and temperature not specified in the publication) [Pak 2012]; 0.00016 mM for DFGYVAE (pH and temperature not specified in the publication) [Pak 2012]; 0.00024 mM for EFGYVAE (pH and temperature not specified in the publication) [Pak 2012]; 0.00026 mM for TFGYVAE (pH and temperature not specified in the publication) [Pak 2012]; 0.00027 mM for GFGYVAE (pH and temperature not specified in the publication) [Pak 2012]; 0.00032 mM for FFGYVAE (pH and temperature not specified in the publication) [Pak 2012]; 0.00035 mM for IFGYVAE (pH and temperature not specified in the publication) [Pak 2012]; 0.00037 mM for LFGYVAE (pH and temperature not specified in the publication) [Pak 2012]; 0.0004 mM for FGYVAE (pH and temperature not specified in the publication) [Pak 2012]; 0.00043 mM for PFGYVAE (pH and temperature not specified in the publication) [Pak 2012]; 0.00045 mM for VFGYVAE (pH and temperature not specified in the publication) [Pak 2012]; 0.00049 mM for AFGYVAE (pH and temperature not specified in the publication) [Pak 2012]; 0.0014 mM for FPYVAE (pH and temperature not specified in the publication) [Pak 2012]; 0.0025 mM for FFYVAE (pH and temperature not specified in the publication) [Pak 2012]; 0.0085 mM for FG-(4-fluoro)FVAE (pH and temperature not specified in the publication) [Pak 2012]; 0.041 mM for Tyr-Val-Ala-Glu (pH and temperature not specified in the publication) [Pak 2012]; 0.044 mM for Tyr-Ala-Val-Glu (pH and temperature not specified in the publication) [Pak 2012]; 0.052 mM for Ile-Val-Ala-Glu (pH and temperature not specified in the publication) [Pak 2012]; 0.075 mM for Ile-Ala-Val-Glu (pH and temperature not specified in the publication) [Pak 2012]; 0.152 mM for IAVPTGVA (pH and temperature not specified in the publication) [Pak 2012]; 0.201 mM for Ile-Ala-Val-Pro-Gly-Glu-Val-Ala (pH and temperature not specified in the publication) [Pak 2012]; 0.484 mM for Leu-Pro-Tyr-Pro (pH and temperature not specified in the publication) [Pak 2012]
KM in Homo sapiens: 0.021 mM for NADPH [Carbonell 2005]; 0.07 mM for 3-hydroxy-3-methylglutaryl-CoA [Carbonell 2005]; 0.6 mM for 3-hydroxy-3-methylglutaryl-CoA (pH 7.5, temperature not specified in the publication) [Gholamhoseinian 2010]
Function in Homo sapiens: metabolism (part of cholesterol synthesis pathway) [Seiki 2009]; metabolism (HMG-CoA reductase is the rate-limiting enzyme of cholesterol biosynthesis) [Perchellet 2009]; metabolism (HMGR catalyzes the four-electron reduction of HMGCoA to mevalonate, the committed step in the biosynthesis of sterols. Mevalonate is a precursor of isoprenoids, a class of compounds involved in several cellular functions such as cholesterol synthesis and growth control) [Leopoldini 2010]; modelling of the active site using crystal stucture of the enzyme with bound inhibitor simvastatin, PDB ID 1HW9, overview [Leopoldini 2010]; physiological function (within cells, the concentration of mevalonate and therefore that of its metabolic products is tightly controlled through the activity of HMGR, an enzyme that catalyzes the four-electron reduction of 3-hydroxy-3-methylglutaryl-CoA to mevalonate) [Leopoldini 2010]; physiological function (the enzyme is the major regulatory enzyme of cholesterol biosynthesis and the target enzyme of many investigations aimed at lowering the rate of cholesterol biosynthesis) [Pak 2012]; devlopment of three molecular models of human enzyme with different active site protonation states, and reaction mechanism analysis by molecular dynamics and quantum mechanics/molecular mechanics (QM/MM) calculations to detail the first reduction step, the rate-limiting step, of HMG-CoA-R [Oliveira 2016]; metabolism (rate-limiting enzyme in mammalian phosphatidylethanolamine biosynthesis) [Ando 2019]
Expression in Homo sapiens: down-regulated (increased Hmgcr mRNA levels after serum starvation are suppressed by 25-hydroxycholesterol. The suppressive effect of 25-hydroxycholesterol on mRNA transcription is ameliorated by trichostatin A. Anacardic acid, 25-hydroxycholesterol and 24(S)-hydroxycholesterol suppress the transcription by inhibiting H3K27 acetylation in the promoter. 27-Hydroxycholesterol, 22(S)-hydroxycholesterol and 22(R)-hydroxycholesterol suppress the transcription) [Ando 2019]; up-regulated (increased Hmgcr mRNA levels after serum starvation) [Ando 2019]
Localisation in Homo sapiens: microsome [Harwood 1984]; endoplasmic reticulum (transmembrane protein) [Holdgate 2003]; membrane (transmembrane protein) [Holdgate 2003]; endoplasmic reticulum [Oliveira 2016]
Source tissue in Homo sapiens: leukocyte [Harwood 1984]; lymphocyte [Harwood 1984]; Reuber H-35 cell [Garcia-Pelayo 2004]; keratinocyte (NCTC 2544 cells. HMG-CoA reductase and peroxisome proliferator-activated receptor alpha are involved in clofibrate-induced apoptosis in human keratinocytes) [Muzio 2006]; MCF-7 cell [Duncan 2005]; Hep-G2 cell [Gueguen 2007]; fibroblast [Subbaiah 2008]; blood (samples of patients with cardiovascular disorders) [Wysocka-Kapcinska 2009]; commercial preparation (recombinant enzyme) [Gholamhoseinian 2010, Mozzicafreddo 2010]; HCT-116 cell (colon cancer cell line) [Mozzicafreddo 2010]; HeLa cell [Ando 2019]
Post-translational modification in Homo sapiens: phosphoprotein (activity is regulated by phosphorylation and dephosphorylation) [Harwood 1984]; glycoprotein [Holdgate 2003]; proteolytic modification (proteolysis releases a soluble, active fragment of 52-56 kDa) [Garcia-Pelayo 2004]; genistein, eicosapentaenoic acid and docosahexaenoic acid down-regulate reductase activity, primarily through posttranscriptional effects [Duncan 2005]; phosphoprotein (the enzyme is phosphorylated at Ser872 by AMP-activated protein kinase and reversibly dephosphorylated by phosphatase 2A) [Costa 2019]
Variants in Homo sapiens: expression of human HMG-CoA reductase in yeast complements the lethal phenotype of Saccharomyces cerevisiae strains lacking the HMG1 and HMG2 genes [Wysocka-Kapcinska 2009]; Q766H (restores viability of Saccharomyces cerevisiae strains lacking the HMG1 and HMG2 genes, thus is catalytically active in yeast cells. Q766H mutation, which affects the structure of the catalytic domain, increases the sensitivity of the enzyme towards statin treatment) [Wysocka-Kapcinska 2009]; R393Q (restores viability of Saccharomyces cerevisiae strains lacking the HMG1 and HMG2 genes, thus is catalytically active in yeast cells. R393Q mutation does not change the properties of the enzyme towards statin treatment) [Wysocka-Kapcinska 2009]; S872D (the mutation reduces the catalytic activity of the enzyme similarly to that of the phosphorylated enzyme) [Costa 2019]
Subunits in Homo sapiens: dimer (the catalytic portion of human HMG-CoA, after cleavage of the probable dimeric form found in the endoplasmic reticulum, 18 crystallized as a dimer of dimers. However, the dimer-dimer interface is distant from the active site and only the dimer of the molecule seems crucial for catalysis) [Oliveira 2016]; homotetramer [Costa 2019]
Molecular weight in Homo sapiens: 52000-56000 Da (proteolytically cleaved soluble enzyme fragment) [Garcia-Pelayo 2004]; 96000 Da (intact membrane protein) [Garcia-Pelayo 2004]
pH optimum in Homo sapiens: 7.5 (assay at) [Gholamhoseinian 2010]; 6.8 (assay at) [Mozzicafreddo 2010]
Temperature optimum in Homo sapiens: 37 °C (assay at) [Mozzicafreddo 2010]
Crystal structure in Homo sapiens: analysis of the enzyme crystal structure (PDV ID 1DQA) at 2.0 A resolution [Oliveira 2016]
Cloning in Homo sapiens: cDNA encoding the wild-type and mutant forms of human HMG-CoA reductase expressed under control of the yeast MET25 promoter in a Saccharomyces cerevisiae strain with deletions of both HMG1 and HMG2 [Wysocka-Kapcinska 2009]
Application in Homo sapiens: medicine (the enzyme is a target for intervention in the treatment of hypercholesterolaemia, clinical utility of inhibitors to decrease the levels of atherogenic lipiproteins in patients) [Holdgate 2003]; medicine (genistein, eicosapentaenoic acid and docosahexaenoic acid down-regulate reductase activity, primarily through posttranscriptional effects. Diets rich in soy isoflavones and fish oils, therefore, may exert anti-cancer effects through the inhibition of mevalonate synthesis in the breast. Genistein and docosahexaenoic acid, in particular, may augment the efficacy of statins, increasing the potential for use of these drugs in adjuvant therapy for breast cancer) [Duncan 2005]; drug development (a yeast expression system can serve to study the influence of selected mutations in human HMG-CoA reductase on the sensitivity of the enzyme to commonly prescribed statins, thus this model system is suitable for the development and selection of lipid-lowering drugs as well as for the examination of DNA sequence variations in the context of statin therapy) [Wysocka-Kapcinska 2009]
Natural substrates and products in Rattus norvegicus: 3-hydroxy-3-methylglutaryl-CoA + NADPH -> (R)-mevalonate + CoA + NADP+ [Bucher 1960, Kawachi 1970, Madhosingh 1974, Heller 1975, Ingebritsen 1981, Young 1982, Sipat 1982, Van Heusden 1984, Ness 1985, Feingold 1986, Gibson 1987]; 3-hydroxy-3-methylglutaryl-CoA + 2 NADPH + 2 H+ <=> mevalonolactone + CoA + 2 NADP+ + H2O (rate-limiting step of cholesterol biosynthesis) [Mokashi 2005]; hydroxymethylglutaryl-CoA + NADPH + H+ -> mevalonate + NADP+ + CoA [Bratton 2007, Pak 2008a, Pak 2008b]
Substrates and products in Rattus norvegicus: (S)-3-hydroxy-3-methylglutaryl-CoA + 2 NADPH + 2 H+ <=> mevalonate + CoA + 2 NADP+ [Young 1982]; 3-hydroxy-3-methylglutaryl-CoA + 2 NADPH + 2 H+ <=> mevalonolactone + CoA + 2 NADP+ + H2O [Mokashi 2005]; 3-hydroxy-3-methylglutaryl-CoA + NADPH + H+ -> mevalonate + CoA + NADP+ [Pallottini 2006b]; DL-3-hydroxy-3-methylglutaryl-CoA + NADPH -> mevalonate + CoA + NADP+ [Hosoda 2009]
Cofactors in Rattus norvegicus: NADPH [Bucher 1960, Kawachi 1970, Madhosingh 1974, Heller 1975, Ingebritsen 1981, Young 1982, Sipat 1982, Van Heusden 1984, Ness 1985, Feingold 1986, Gibson 1987, Mokashi 2005, Bratton 2007, Pak 2008a, Pak 2008b]; NADP+ [Pallottini 2006b]
Activators (+) in Rattus norvegicus: supernatant protein factor (i.e. SPF, a 46 kDa cytosolic protein, stimulation of squalene monooxygenase and cholesterol biosynthesis in hepatoma cell culture, acts directly on the enzyme, not by increasing the enzyme amount) [Mokashi 2005]
Inhibitors (-) in Rattus norvegicus: cholate [Bucher 1960]; 1,10-phenanthroline [Kawachi 1970]; acetoacetyl-CoA [Kawachi 1970]; acetyl-CoA [Kawachi 1970]; CoASH [Kawachi 1970, Sipat 1982]; deoxycholate [Kawachi 1970]; digitonine (2% digitonin, 80% inhibition) [Kawachi 1970]; Fe2+ [Kawachi 1970]; Fe3+ [Kawachi 1970]; p-hydroxymercuribenzoate (0.01 mM inhibited 97% of reduction) [Kawachi 1970]; SDS [Kawachi 1970]; MgATP2- [Sipat 1982]; adenosine-2'-monophospho-5'-diphosphoribose (competitive inhibitor for NADPH binding site) [Feingold 1986]; Compactin (competitive inhibitor for HMG-CoA binding site) [Feingold 1986]; lovastatin (competitive inhibitor for HMG-CoA binding site) [Feingold 1986]; Compactin [Gibson 1987]; lovastatin [Gibson 1987]; atorvastatin [Lecian 2006]; (3R,5R)-7-(1-ethyl-3-(4-fluorophenyl)-4-methyl-5-[(5-methyl-pyrazin-2-ylmethyl)-carbamoyl]-1H-pyrrol-2-yl)-3,5-dihydroxy-heptanoic acid sodium salt [Bratton 2007]; (3R,5R)-7-[1-ethyl-3-(4-fluorophenyl)-4-methyl-5-phenylcarbamoyl-1H-pyrrol-2-yl]-3,5-dihydroxy-heptanoicacid sodium salt [Bratton 2007]; (3R,5R)-7-[1-ethyl-3-(4-fluorophenyl)-5-(4-methoxybenzylcarbamoyl)-4-methyl-1H-pyrrol-2-yl]-3,5-dihydroxy-heptanoic acid sodium salt [Bratton 2007]; (3R,5R)-7-[1-ethyl-3-(4-fluorophenyl)-5-(4-methoxycarbonyl-benzylcarbamoyl)-4-methyl-1H-pyrrol-2-yl]-3,5-dihydroxy-heptanoic acid sodium salt [Bratton 2007]; (3R,5R)-7-[3-(4-fluoro-phenyl)-1-isopropyl-5-phenylcarbamoyl-4-pyridin-2-yl-1H-pyrrol-2-yl]-3,5-dihydroxy-heptanoic acid sodium salt [Bratton 2007]; (3R,5R)-7-[3-(4-fluorophenyl)-1-isopropyl-4-phenyl-5-phenylcarbamoyl-1H-pyrrol-2-yl]-3,5-dihydroxy-heptanoic acid sodium salt [Bratton 2007]; (3R,5R)-7-[5-(4-carboxy-benzylcarbamoyl)-ethyl-3-(4-fluorophenyl)-4-methyl-1H-pyrrol-2-yl]-3,5-dihydroxyheptanoicacid disodium salt [Bratton 2007]; (3R,5R)-7-[5-benzylcarbamoyl-3-(4-fluoro-phenyl)-1-isopropyl-4-pyridin-2-yl-1H-pyrrol-2-yl]-3,5-dihydroxyheptanoicacid [Bratton 2007]; (3R,5R)-7-[5-carbamoyl-1-ethyl-3-(4-fluorophenyl)-4-methyl-1H-pyrrol-2-yl]-3,5-dihydroxy-heptanoic acid sodium salt [Bratton 2007]; (3R,5R)-7-[5-carbamoyl-3-(4-fluoro-phenyl)-1-isopropyl-4-pyridin-2-yl-1H-pyrrol-2-yl]-3,5-dihydroxyheptanoicacid sodium salt [Bratton 2007]; (3R,5R)-7-[5-cyano-3-(4-fluoro-phenyl)-1-isopropyl-4-pyridin-2-yl-1H-pyrrol-2-yl]-3,5-dihydroxy-heptanoicacid sodium salt [Bratton 2007]; 7-[5-ethylcarbamoyl-3-(4-fluoro-phenyl)-1-isopropyl-4-pyridin-2-yl-1H-pyrrol-2-yl]-3,5-dihydroxy-heptanoicacid sodium salt [Bratton 2007]
Inhibitors (-) in Rattus norvegicus: cerivastatin [Bratton 2007]; discovery, synthesis, and optimization of substituted pyrrole-based hepatoselective ligands as potent inhibitors of HMG-CoA reductase for reducing low density lipoprotein cholesterol (LDL-c) in the treatment of hypercholesterolemia [Bratton 2007]; rosuvastatin [Bratton 2007]; simvastatin [Bratton 2007]; F(4-fluoro)VAE (HMG-CoA competitive inhibitor) [Pak 2008a]; FVAE (HMG-CoA competitive inhibitor) [Pak 2008a]; GFPDGG (designed on the basis of the rigid peptide backbone, increases the inhibitory potency more than 300 times compared to the first isolated LPYP from soybean, overview) [Pak 2008a]; GFPEGG (HMG-CoA competitive inhibitor) [Pak 2008a]; GFPTGG (HMG-CoA competitive inhibitor; NADPH and HMG-CoA competitive inhibitor) [Pak 2008a]; GLPDGG (NADPH and HMG-CoA competitive inhibitor) [Pak 2008a]; GLPEGG (NADPH and HMG-CoA competitive inhibitor) [Pak 2008a]; GLPTGG (NADPH and HMG-CoA competitive inhibitor) [Pak 2008a]; IAVE (HMG-CoA competitive inhibitor) [Pak 2008a]; IAVP (NADPH competitive inhibitor) [Pak 2008a]; IAVPGEVA (isolated from soybean by pepsin) [Pak 2008a]; IVAE (HMG-CoA competitive inhibitor) [Pak 2008a]; LPYP (from soybean) [Pak 2008a]; YAVE (HMG-CoA competitive inhibitor) [Pak 2008a]; YVAE (HMG-CoA competitive inhibitor) [Pak 2008a]; GFPTGG (competitive, effects on enzyme Michaelis-Menten kinetics, overview) [Pak 2008b]; GLPTGG (competitive) [Pak 2008b]; design, synthesis and evaluation of structure-based peptide inhibitors, computational methods, overview [Pak 2008b]; (E,3R,5S)-7-(4-(3-(4-fluorophenyl)pentan-3-yl)-2-isopropylphenyl)-3,5-dihydroxyhept-6-enoic acid (competitive inhibitor, shows slight inhibitory activity) [Hosoda 2009]; fluvastatin [Hosoda 2009]; mevastatin [Hosoda 2009]; (E,3R,5S)-7-(4-(3-(4-fluorophenyl)pentan-3-yl)phenyl)-3,5-dihydroxyhept-6-enoic acid shows no apparent HMGR inhibitory activity even at 100 mM [Hosoda 2009]; sodium (E,3R,5S)-7-(2-(2-fluorophenyl)-4-(3-phenylpentan-3-yl)phenyl)-3,5-dihydroxy-hept-6-enoate (has almost no effect on the activity) [Hosoda 2009]; sodium (E,3R,5S)-7-(2-(3-fluorophenyl)-4-(3-phenylpentan-3-yl)phenyl)-3,5-dihydroxy-hept-6-enoate [Hosoda 2009]; sodium (E,3R,5S)-7-(2-(4-fluorophenyl)-4-(3-phenylpentan-3-yl)phenyl)-3,5-dihydroxy-hept-6-enoate (shows the most potent inhibitory activity among compounds comparable with that of clinically useful mevastatin) [Hosoda 2009]; sodium (E,3R,5S)-7-(2-phenyl-4-(3-phenylpentan-3-yl)phenyl)-3,5-dihydroxyhept-6-enoate (has almost no effect on the activity) [Hosoda 2009]

Enzyme: EC 1.1.1.34: hydroxymethylglutaryl-CoA reductase (NADPH).
Synonyms: 3-hydroxy-3-methyl-glutaryl CoA reductase, 3-hydroxy-3-methylglutaryl Ccoenzyme A reductase 1, 3-hydroxy-3-methylglutaryl co-enzyme A reductase, 3-hydroxy-3-methylglutaryl CoA reductase, 3-hydroxy-3-methylglutaryl coenzyme A reductase, 3-hydroxy-3-methylglutaryl coenzyme A reductase 1, 3-hydroxy-3-methylglutaryl-CoA reductase, 3-hydroxy-3-methylglutaryl-CoA reductase (NADPH), 3-hydroxy-3-methylglutaryl-CoA reductase 1, 3-hydroxy-3-methylglutaryl-coenzyme A reductase, 3-hydroxy-3-methylglutaryl-coenzyme A reductase 5, 3-hydroxy-3-metylglutaryl coenzyme A reductase, 3-hydroxymethylglutaryl coenzyme A reductase, acetoacetyl-coenzyme A thiolase/3-hydroxy-3-methylglutaryl-coenzyme A reductase, beta-hydroxy-beta-methylglutaryl coenzyme A reductase, beta-hydroxy-beta-methylglutaryl-Co A reductase, EuHMGR, HMG CoA reductase, HMG-CoA reductase, HMG-CoA-R, HMG-CoAR, HMG1, HMG2, HMG2.2, Hmg2p, HMG3.3, HMGCoA reductase, HMGCoA reductase-mevalonate:NADP-oxidoreductase (acetylating CoA), HMGCoAR, HMGCR, HMGCR1, HMGR, HMGR1, HMGR1S, HMGR2, HMGR3, HMGR5, hydroxy-3-methylglutoryl-Coenzyme A reductase, hydroxymethylglutaryl CoA reductase (NADPH), hydroxymethylglutaryl-coenzyme A reductase (reduced nicotinamide adenine dinucleotide phosphate), mevalonate:NADP+ oxidoreductase (acetylating CoA), microsomal HMG-CoA reductase, NADPH-hydroxymethylglutaryl-CoA reductase, S-3-hydroxy-3-methylglutaryl-CoA reductase
BRENDA pathways: CO2 fixation in Crenarchaeota; butanoate fermentation; mevalonate metabolism; tryptophan metabolism
KEGG pathways: Benzoate degradation; Biosynthesis of secondary metabolites; Butanoate metabolism; Fatty acid degradation; Glyoxylate and dicarboxylate metabolism; Lysine degradation; Microbial metabolism in diverse environments; Pyruvate metabolism; Terpenoid backbone biosynthesis; Tryptophan metabolism; Valine, leucine and isoleucine degradation
MetaCyc pathways: (R)- and (S)-3-hydroxybutanoate biosynthesis (engineered); 2-deoxy-D-ribose degradation II; 2-methylpropene degradation; 3-hydroxypropanoate/4-hydroxybutanate cycle; L-glutamate degradation V (via hydroxyglutarate); L-lysine fermentation to acetate and butanoate; acetoacetate degradation (to acetyl CoA); acetyl-CoA fermentation to butanoate; crotonate fermentation (to acetate and cyclohexane carboxylate); ethylmalonyl-CoA pathway; glutaryl-CoA degradation; isoprene biosynthesis II (engineered); isopropanol biosynthesis (engineered); ketogenesis; ketolysis; methyl tert-butyl ether degradation; mevalonate degradation; mevalonate pathway I (eukaryotes and bacteria); mevalonate pathway II (haloarchaea); mevalonate pathway III (Thermoplasma); mevalonate pathway IV (archaea); oleate beta-oxidation; polyhydroxybutanoate biosynthesis; pyruvate fermentation to acetone; pyruvate fermentation to butanoate; pyruvate fermentation to butanol I; pyruvate fermentation to butanol II (engineered); pyruvate fermentation to hexanol (engineered)
Protein in Homo sapiens: studied in [Harwood 1984, Hupperich 1991, Holdgate 2003, Garcia-Pelayo 2004, Muzio 2006, Duncan 2005, Gueguen 2007, Subbaiah 2008, Seiki 2009, Wysocka-Kapcinska 2009, Gholamhoseinian 2010, Mozzicafreddo 2010, Pak 2012]; HMGCR (P04035) [Carbonell 2005, Perchellet 2009, Leopoldini 2010, Oliveira 2016, Costa 2019, Ando 2019]
Names used in Homo sapiens: 3-hydroxy-3-methylglutaryl CoA reductase [Holdgate 2003, Pak 2012]; HMG-CoAR [Holdgate 2003]; HMG-CoA reductase [Carbonell 2005, Gueguen 2007, Seiki 2009, Wysocka-Kapcinska 2009, Perchellet 2009, Mozzicafreddo 2010, Pak 2012, Oliveira 2016, Costa 2019]; 3-hydroxy-3-methyl-glutaryl CoA reductase [Gueguen 2007]; HMGR [Gueguen 2007, Leopoldini 2010, Mozzicafreddo 2010, Pak 2012, Costa 2019]; HMG CoA reductase [Subbaiah 2008, Gholamhoseinian 2010]; HMGCR [Subbaiah 2008, Ando 2019]; 3-hydroxymethylglutaryl coenzyme A reductase [Seiki 2009]; HMG1 [Wysocka-Kapcinska 2009]; HMG2 [Wysocka-Kapcinska 2009]; 3-hydroxy-3-methylglutaryl-coenzyme A reductase [Perchellet 2009]; 3-hydroxy-3-methylglutaryl-CoA reductase [Leopoldini 2010, Ando 2019]; HMG-CoA-R [Oliveira 2016]; 3-hydroxy-3-methylglutaryl coenzyme A reductase [Costa 2019]
Protein in Rattus norvegicus: studied in [Bucher 1960, Kawachi 1970, Madhosingh 1974, Heller 1975, Ingebritsen 1981, Young 1982, Sipat 1982, Van Heusden 1984, Ness 1985, Feingold 1986, Gibson 1987, Mokashi 2005, Lee 2006a, Pallottini 2006b, Lecian 2006, Pak 2008a, Pak 2008b, Hosoda 2009]; Sprague-Dawley [Shin 2005, Pallottini 2006a]; Hmgcr (P51639) (young male Sprague-Dawley) [Ness 2006]; male Charles River Sprague-Dawley rats [Bratton 2007]

References:
[Bucher 1960] Bucher, N.L.R.; Overath, P.; Lynen, F. beta-Hydroxy-beta-methylglutaryl coenzyme A reductase, cleavage and condensing enzymes in relation to cholesterol formation in rat liver (1960), Biochim. Biophys. Acta, 40, 491-501.
[Kawachi 1970] Kawachi, T.; Rudney, H. Solubilization and purification of beta-hydroxy-beta-methylglutaryl coenzyme A reductase from rat liver (1970), Biochemistry, 9, 1700-1705.
[Madhosingh 1974] Madhosingh, C.; Migicovski, B.B.; Wood, I.M. Inhibition of yeast hydroxymethylglutaryl-CoA reductase by a rat liver mitochondrial preperation (1974), FEBS Lett., 46, 20-22.
[Heller 1975] Heller, R.A.; Gould, R.G. Prevention of cold inactivation of 3-hydroxy-3-methylglutaryl coenzyme A reductase by NADPH (1975), Biochim. Biophys. Acta, 388, 254-259.
[Ingebritsen 1981] Ingebritsen, T.S.; Parker, R.A.; Gibson, D.M. Regulation of liver hydroxymethylglutaryl-CoA reductase by a bicyclic phosphorylation system (1981), J. Biol. Chem., 256, 1138-1144.
[Young 1982] Young, N.L.; Saudek, C.D.; Crawford, S.A.; Zuckerbrod, S.L. Recovery and activation from hydroxymethylglutaryl coenzyme A reductase from rat small intestine (1982), J. Lipid Res., 23, 257-265.
[Sipat 1982] Sipat, A.P. Hydroxymethylglutaryl CoA reductase (NADPH) in the latex of Hevea brasiliensis (1982), Phytochemistry, 21, 2613-2618.
[Van Heusden 1984] Van Heusden, G.P.H.; Wirtz, K.W.A. Hydroxymethylglutaryl CoA reductase and the modulation of microsomal cholesterol content by the none specific lipid transfer protein (1984), J. Lipid Res., 25, 27-32.
[Harwood 1984] Harwood, Jr., H.J.; Schneider, M.; Stacpool, P.W. Regulation of human leukocyte microsomal hydroxymethylglutaryl-CoA reductase activity by a phosphorylation and dephosphorylation mechanism (1984), Biochim. Biophys. Acta, 805, 245-251.
[Ness 1985] Ness, G.C.; Eales, S.J.; Pendleton, L.C.; Smith, M. Activation of rat liver microsomal 3-hydroxy-3-methylglutaryl coenzyme A reductase by NADPH (1985), J. Biol. Chem., 260, 12391-12393.
[Feingold 1986] Feingold, K.R.; Moser, A.H. The effect of substrates and competitive inhibitors on the phosphatase dependent activation of hepatic hydroxymethylglutaryl CoA reductase (1986), Arch. Biochem. Biophys., 249, 46-51.
[Gibson 1987] Gibson, D.M.; Parker, R.A. Hydroxymethylglutaryl-coenzyme A reductase (1987), The Enzymes, 2nd Ed. (Boyer, P. D. , Lardy, H. , Myrbäck, K. , eds. ), 18, 179-215.
[Hupperich 1991] Hupperich, M.; Thomer, A.; Kratz, K.; Eggerer, H. Substrate and inhibitor specificity of 3-hydroxy-3-methylglutaryl-CoA reductase determined with substrate-analogue CoA-thioesters and CoA-thioethers (1991), Biol. Chem. Hoppe-Seyler, 372, 857-863.
[Mokashi 2005] Mokashi, V.; Singh, D.K.; Porter, T.D. Supernatant protein factor stimulates HMG-CoA reductase in cell culture and in vitro (2005), Arch. Biochem. Biophys., 433, 474-480.
[Holdgate 2003] Holdgate, G.A.; Ward, W.H.; McTaggart, F. Molecular mechanism for inhibition of 3-hydroxy-3-methylglutaryl CoA (HMG-CoA) reductase by rosuvastatin (2003), Biochem. Soc. Trans., 31, 528-531.
[Garcia-Pelayo 2004] Garcia-Pelayo, M.C.; Garcia-Peregrin, E.; Martinez-Cayuela, M. Differential translational effects of myristic acid and eicosapentaenoic acid on 3-hydroxy-3-methylglutaryl-CoA reductase from Reuber H35 hepatoma cells (2004), Exp. Biol. Med., 229, 781-786.
[Shin 2005] Shin, Y.; Vaziri, N.D.; Willekes, N.; Kim, C.H.; Joles, J.A. Effects of gender on hepatic HMG-CoA reductase, cholesterol 7alpha-hydroxylase, and LDL receptor in hereditary analbuminemia (2005), Am. J. Physiol. Endocrinol. Metab., 289, E993-E998.
[Lee 2006a] Lee, T.M.; Lin, M.S.; Chou, T.F.; Chang, N.C. Additive effects of combined blockade of AT1 receptor and HMG-CoA reductase on left ventricular remodeling in infarcted rats (2006), Am. J. Physiol. Heart Circ. Physiol., 291, H1281-H1289.
[Muzio 2006] Muzio, G.; Martinasso, G.; Trombetta, A.; Di Simone, D.; Canuto, R.A.; Maggiora, M. HMG-CoA reductase and PPARalpha are involved in clofibrate-induced apoptosis in human keratinocytes (2006), Apoptosis, 11, 265-275.
[Carbonell 2005] Carbonell, T.; Freire, E. Binding thermodynamics of statins to HMG-CoA reductase (2005), Biochemistry, 44, 11741-11748.
[Duncan 2005] Duncan, R.E.; El-Sohemy, A.; Archer, M.C. Regulation of HMG-CoA reductase in MCF-7 cells by genistein, EPA, and DHA, alone and in combination with mevastatin (2005), Cancer Lett., 224, 221-228.
[Ness 2006] Ness, G.C.; Holland, R.C.; Lopez, D. Selective compensatory induction of hepatic HMG-CoA reductase in response to inhibition of cholesterol absorption (2006), Exp. Biol. Med., 231, 559-565.
[Pallottini 2006a] Pallottini, V.; Martini, C.; Cavallini, G.; Donati, A.; Bergamini, E.; Notarnicola, M.; Caruso, M.G.; Trentalance, A. Modified HMG-CoA reductase and LDLr regulation is deeply involved in age-related hypercholesterolemia (2006), J. Cell. Biochem., 98, 1044-1053.
[Pallottini 2006b] Pallottini, V.; Martini, C.; Bassi, A.M.; Romano, P.; Nanni, G.; Trentalance, A. Rat HMGCoA reductase activation in thioacetamide-induced liver injury is related to an increased reactive oxygen species content (2006), J. Hepatol., 44, 368-374.
[Lecian 2006] Lecian, D.; Demova, H.; Lodererova, A.; Zdychova, J.; Kluckova, H.; Teplan, V.; Voska, L.; Komers, R. Renal effects of HMG-CoA reductase inhibition in a rat model of chronic inhibition of nitric oxide synthesis (2006), Kidney Blood Press. Res., 29, 135-143.
[Gueguen 2007] Gueguen, Y.; Ferrari, L.; Souidi, M.; Batt, A.M.; Lutton, C.; Siest, G.; Visvikis, S. Compared effect of immunosuppressive drugs cyclosporine A and rapamycin on cholesterol homeostasis key enzymes CYP27A1 and HMG-CoA reductase (2007), Basic Clin. Pharmacol. Toxicol., 100, 392-397.
[Bratton 2007] Bratton, L.D.; Auerbach, B.; Choi, C.; Dillon, L.; Hanselman, J.C.; Larsen, S.D.; Lu, G.; Olsen, K.; Pfefferkorn, J.A.; Robertson, A.; Sekerke, C.; Trivedi, B.K.; Unangst, P.C. Discovery of pyrrole-based hepatoselective ligands as potent inhibitors of HMG-CoA reductase (2007), Bioorg. Med. Chem., 15, 5576-5589.
[Pak 2008a] Pak, V.V.; Koo, M.; Kim, M.J.; Yun, L.; Kwon, D.Y. Binding effect and design of a competitive inhibitory peptide for HMG-CoA reductase through modeling of an active peptide backbone (2008), Bioorg. Med. Chem., 16, 1309-1318.
[Pak 2008b] Pak, V.V.; Koo, M.; Kim, M.J.; Yang, H.J.; Yun, L.; Kwon, D.Y. Modeling an active conformation for linear peptides and design of a competitive inhibitor for HMG-CoA reductase (2008), J. Mol. Recognit., 21, 224-232.
[Subbaiah 2008] Subbaiah, P.V.; Sowa, J.M.; Singh, D.K. Sphingolipids and cellular cholesterol homeostasis. Effect of ceramide on cholesterol trafficking and HMG CoA reductase activity (2008), Arch. Biochem. Biophys., 474, 32-38.
[Hosoda 2009] Hosoda, S.; Matsuda, D.; Tomoda, H.; Hashimoto, M.; Aoyama, H.; Hashimoto, Y. Application of a 3,3-diphenylpentane skeleton as a multi-template for creation of HMG-CoA reductase inhibitors (2009), Bioorg. Med. Chem. Lett., 19, 4228-4231.
[Seiki 2009] Seiki, S.; Frishman, W.H. Pharmacologic inhibition of squalene synthase and other downstream enzymes of the cholesterol synthesis pathway: a new therapeutic approach to treatment of hypercholesterolemia (2009), Cardiol. Rev., 17, 70-76.
[Wysocka-Kapcinska 2009] Wysocka-Kapcinska, M.; Lutyk-Nadolska, J.; Kiliszek, M.; Plochocka, D.; Maciag, M.; Leszczynska, A.; Rytka, J.; Burzynska, B. Functional expression of human HMG-CoA reductase in Saccharomyces cerevisiae: a system to analyse normal and mutated versions of the enzyme in the context of statin treatment (2009), J. Appl. Microbiol., 106, 895-902.
[Perchellet 2009] Perchellet, J.P.; Perchellet, E.M.; Crow, K.R.; Buszek, K.R.; Brown, N.; Ellappan, S.; Gao, G.; Luo, D.; Minatoya, M.; Lushington, G.H. Novel synthetic inhibitors of 3-hydroxy-3-methylglutaryl-coenzyme A (HMG-CoA) reductase activity that inhibit tumor cell proliferation and are structurally unrelated to existing statins (2009), Int. J. Mol. Med., 24, 633-643.
[Gholamhoseinian 2010] Gholamhoseinian, A.; Shahouzehi, B.; Sharifi-Far, F. Inhibitory activity of some plant methanol extracts on 3-hydroxy-3-methylglutaryl coenzyme A reductase (2010), Int. J. Pharmacol., 6, 705-711.
[Leopoldini 2010] Leopoldini, M.; Malaj, N.; Toscano, M.; Sindona, G.; Russo, N. On the inhibitor effects of bergamot juice flavonoids binding to the 3-hydroxy-3-methylglutaryl-CoA reductase (HMGR) enzyme (2010), J. Agric. Food Chem., 58, 10768-10773.
[Mozzicafreddo 2010] Mozzicafreddo, M.; Cuccioloni, M.; Eleuteri, A.; Angeletti, M. Rapid reverse phase-HPLC assay of HMG-CoA reductase activity (2010), J. Lipid Res., 51, 2460-2463.
[Pak 2012] Pak, V.V.; Koo, M.; Kwon, D.Y.; Yun, L. Design of a highly potent inhibitory peptide acting as a competitive inhibitor of HMG-CoA reductase (2012), Amino Acids, 43, 2015-2025.
[Oliveira 2016] Oliveira, E.F.; Cerqueira, N.M.F.S.A.; Ramos, M.J.; Fernandes, P.A. QM/MM study of the mechanism of reduction of 3-hydroxy-3-methylglutaryl coenzyme A catalyzed by human HMG-CoA reductase (2016), Catal. Sci. Technol., 6, 7172-7185.
[Costa 2019] Costa, C.H.S.; Oliveira, A.R.S.; Dos Santos, A.M.; da Costa, K.S.; Lima, A.H.L.E.; Alves, C.N.; Lameira, J. Computational study of conformational changes in human 3-hydroxy-3-methylglutaryl coenzyme reductase induced by substrate binding (2019), J. Biomol. Struct. Dyn., 37, 4374-4383 .
[Ando 2019] Ando, H.; Horibata, Y.; Aoyama, C.; Shimizu, H.; Shinohara, Y.; Yamashita, S.; Sugimoto, H. Side-chain oxysterols suppress the transcription of CTP phosphoethanolamine cytidylyltransferase and 3-hydroxy-3-methylglutaryl-CoA reductase by inhibiting the interaction of p300 and NF-Y, and H3K27 acetylation (2019), J. Steroid Biochem. Mol. Biol., 195, 105482 .